Reaction class: O1b-O2a:*-C1y:N1b-N1b
KEGG reaction class RC03434 (atom-type changes at the reaction centre, the different atoms and the matched atoms)

Substrate-product pairs
  Calicheamicin T0 / 4-Deoxy-4-thio-alpha-D-digitoxosyl-calicheamicin T0

Reactions
  dTDP-4-deoxy-4-thio-alpha-D-digitoxose + Calicheamicin T0 <=> dTDP + 4-Deoxy-4-thio-alpha-D-digitoxosyl-calicheamicin T0 (R11418)

Pathways
  Biosynthesis of enediyne antibiotics (rn01059)
  Metabolic pathways (rn01100)
  Biosynthesis of secondary metabolites (rn01110)

Orthologs
  calicheamicin 4-deoxy-4-thio-alpha-D-digitoxosyltransferase [EC:2.4.1.-] (K21260)
